Pathway figure: LLPS in mutant tumor suppressor genes driving carcinogenesis
Paper: Liquid-liquid phase separation: an emerging perspective on the tumorigenesis, progression, and treatment of tumors. Qin Jian, et al. Front Immunol. 2025;16(NA). PMC12240780, F5
Text mining of the figure suggests these Homo sapiens genes: NF2, APC, CTNNB1, SPOP, DAXX

Caption: Role of LLPS in mutant tumor suppressor genes driving carcinogenesis. Tumor suppressor genes dynamically regulate key tumor-suppressive or apoptosis-promoting pathways through LLPS. Their mutations disrupt condensate formation and alter phase separation properties, leading to loss of tumor-suppressive function or acquisition of oncogenic activity. (A) NF2 mutation inhibits LATS plasma membrane localization via LLPS and inactivate the Hippo pathway, while decreasing NF2 protein levels and promoting meningeal cell proliferation and tumorigenesis. NF2 mutation also inhibits cGAS-STING signaling via LLPS, eliminating anti-tumor immunity, and synergistically promote tumor progression. (B) Under physiological conditions, APC promotes axin LLPS, recruits GSK3β, CK1α, and β-catenin, assembles a multiprotein β-catenin destruction complex, and promotes GSK3β-mediated β-catenin phosphorylation and β-catenin degradation. Mutant APCs form condensates of different composition that fail to degrade β-catenin, and the accumulated β-catenin enhances the transcriptional activity of the Wnt/β-catenin signaling pathway, leading to colorectal carcinogenesis. (C) Mutation in the tetrameric domain of P53 prevents tetramer formation and disrupts LLPS, reducing target gene activation and carcinogenesis. M237I and R249S mutated P53 accelerates the LLPS and liquid-solid transition process, forms aggregates with amyloid-like properties, and promotes the oncogenic gain-of-function. (D) Under physiological conditions, SPOP and DAXX form SPOP/DAXX bodies via LLPS, which reduce DAXX levels by ubiquitinating and induce apoptosis in cancer cells. Disruption of LLPS and DAXX ubiquitination caused by SPOP mutations can drive tumorigenesis. Figure created in BioRender. (2025) https://BioRender.com/l10x566
